Left side:
- [(1'E)-3'-hydroxy-3',7'-dimethylocta-1',6'-dien-1'-yl]-quinolinone B: CHEBI:193078; formula C27H33NO6, charge 0; SMILES COc1ccc([C@@]2(O)c3c(ccc(/C=C/C(C)(O)CCC=C(C)C)c3O)NC(=O)[C@@H]2OC)cc1
- NADPH [NADPH(4−)]: CHEBI:57783; formula C21H26N7O17P3, charge -4; SMILES NC(=O)C1=CN([C@@H]2O[C@H](COP(=O)([O-])OP(=O)([O-])OC[C@H]3O[C@@H](n4cnc5c(N)ncnc54)[C@H](OP(=O)([O-])[O-])[C@@H]3O)[C@@H](O)[C@H]2O)C=CC1
- O2 [dioxygen]: CHEBI:15379; formula O2, charge 0; SMILES O=O
- H(+) [hydron]: CHEBI:15378; formula H, charge 1; SMILES [H+]
Right side:
- [(1'E)-5'-(3',3'-dimethyloxiran-2'-yl)-3'-hydroxy-3'-methylpent-1'-en-1'-yl]-quinolinone B: CHEBI:193079; formula C27H33NO7, charge 0; SMILES COc1ccc([C@@]2(O)c3c(ccc(/C=C/C(C)(O)CCC4OC4(C)C)c3O)NC(=O)[C@@H]2OC)cc1
- NADP(+) [NADP(3−)]: CHEBI:58349; formula C21H25N7O17P3, charge -3; SMILES NC(=O)c1ccc[n+]([C@@H]2O[C@H](COP(=O)([O-])OP(=O)([O-])OC[C@H]3O[C@@H](n4cnc5c(N)ncnc54)[C@H](OP(=O)([O-])[O-])[C@@H]3O)[C@@H](O)[C@H]2O)c1
- H2O [water]: CHEBI:15377; formula H2O, charge 0; SMILES O
Reaction SMILES (left to right): COC1=CC=C([C@@]2(O)C3=C(C=CC(/C=C/C(C)(O)CCC=C(C)C)=C3O)NC(=O)[C@@H]2OC)C=C1.NC(=O)C1=CN([C@@H]2O[C@H](COP(=O)([O-])OP(=O)([O-])OC[C@H]3O[C@@H](N4C=NC5=C4N=CN=C5N)[C@H](OP(=O)([O-])[O-])[C@@H]3O)[C@@H](O)[C@H]2O)C=CC1.O=O.[H+]>>COC1=CC=C([C@@]2(O)C3=C(C=CC(/C=C/C(C)(O)CCC4OC4(C)C)=C3O)NC(=O)[C@@H]2OC)C=C1.NC(=O)C1=CC=C[N+]([C@@H]2O[C@H](COP(=O)([O-])OP(=O)([O-])OC[C@H]3O[C@@H](N4C=NC5=C4N=CN=C5N)[C@H](OP(=O)([O-])[O-])[C@@H]3O)[C@@H](O)[C@H]2O)=C1.[H]O[H]
Status: approved, chemically balanced.

Enzymes curated in Swiss-Prot (2 proteins, 2 organisms):
- Aspergillus nidulans (strain FGSC A4 / ATCC 38163 / CBS 112.46 / NRRL 194 / M139) (Emericella nidulans): asqG, FAD-dependent monooxygenase asqG (Q5AR50; physiological direction left-to-right; experimental; PMID:28114276)
- Penicillium thymicola: penE, FAD-dependent monooxygenase penE (A0A1B2CTA8; physiological direction left-to-right; experimental; PMID:25859931)

Literature: PMID:25859931

These participants make up RHEA:74011: [(1'E)-3'-hydroxy-3',7'-dimethylocta-1',6'-dien-1'-yl]-quinolinone B + NADPH + O2 + H(+) = [(1'E)-5'-(3',3'-dimethyloxiran-2'-yl)-3'-hydroxy-3'-methylpent-1'-en-1'-yl]-quinolinone B + NADP(+) + H2O
Cross-references: MetaCyc RXN-23343
